Enzyme: PLK2
Organism: Homo sapiens
Modification: phosphorylation
Protein name: Serine/threonine-protein kinase PLK2

Substrates and sites (the sources may list a subunit or partner of the modifying enzyme):
- APP: Thr743 [REACH, RLIMS-P, SIGNOR; PMID 28257888]
- CALU: Ser44 [PhosphoSite]; Ser52 [HPRD, PhosphoSite]; Thr60 [PhosphoSite]; Thr68 [PhosphoSite]; Thr196 [PhosphoSite]; Thr204 [PhosphoSite]
- CPAP: Ser589 [PhosphoSite, Reactome, SIGNOR, dbPTM; PMID 20531387]; Ser595 [PhosphoSite, Reactome, SIGNOR, dbPTM; PMID 20531387]
- FBXW7: Ser25 [PhosphoSite]; Ser176 [PhosphoSite, REACH, RLIMS-P, SIGNOR; PMID 22399798, 30086763]; Ser349 [PhosphoSite]
- NPM1: Ser4 [PhosphoSite, REACH, RLIMS-P, Reactome, SIGNOR; PMID 15190079, 20352051, 25590559]
- PLK1: Ser137 [PhosphoSite, REACH, RLIMS-P, Sparser; PMID 19706541, 24887096]
- SNCA: Ser129 [HPRD, PhosphoSite, REACH, SIGNOR, Sparser, phosphoELM; PMID 19004816, 19889641, 21050448, 22248692, 22828320, 23677647, 25009465, 25908633, 25915624, 27677932, 28592329, 28648742, 28829427, 30071902, 32192190, 33428941]
- SNCB: Ser118 [HPRD, PhosphoSite, SIGNOR; PMID 19889641]
- TP73: Ser48 [PhosphoSite, REACH, SIGNOR, Sparser; PMID 26625870, 26640387, 29568868]
- WEE1: Ser53 [KEA; PMID 15070733, 16085715]; Ser123 [KEA; PMID 15070733, 16085715]
- YWHAE: Thr208 [PhosphoSite]